Target: WDFY3
Organism: Homo sapiens
Identifier: Q8IZQ1
Protein name: WD repeat and FYVE domain-containing protein 3

Regulation collected from pathway and interaction resources:
1. SQSTM1 (Sequestosome-1) activates WDFY3 [BioGRID, HINT, InnateDB, IntAct, SIGNOR; PMID 20971078, 20168092, 20417604]
2. MAP1LC3C (Microtubule-associated protein 1 light chain 3 gamma) activates WDFY3 [ELM, IntAct, Lit-BM-17, SIGNOR; PMID 24668264]
3. Binding partners, no direction known: GABARAP [IntAct, Lit-BM-17; PMID 24668264]; GABARAPL1 [ELM, IntAct, Lit-BM-17; PMID 24668264]; GABARAPL2 [ELM, IntAct, Lit-BM-17; PMID 24668264]; MAP1LC3B [HINT, InnateDB, IntAct; PMID 18083104, 20417604, 24668264]

Intercellular roles and location: intracellular, transmembrane